Disease: Arterial tortuosity-bone fragility syndrome
KEGG disease H02830
Category: Congenital malformation

Arterial tortuosity-bone fragility syndrome (ATBFS) is a novel cutis laxa syndrome characterized by arterial tortuosity, aneurysm formation, and osteopenia. It has been reported that loss-of-function mutations in EMILIN1 cause this syndrome. EMILIN1 is a structural component of the elastic fiber network and localizes to the interface between the fibrillin microfibril scaffold and the elastin core. It is suggested that EMILIN1 connects elastic fiber network with collagen fibril formation, relevant for both bone and vascular tissue homeostasis.

[Genes]
* EMILIN1 (elastin microfibril interfacer 1)

[Classification]
* Human diseases in ICD-11 classification > 20 Developmental anomalies > Multiple developmental anomalies or syndromes > LD28  Syndromes with connective tissue involvement as a major feature

[Cross-references]
* ICD-11: LD28.Y
* OMIM: 620908

[References]
* Adamo CS et al. EMILIN1 deficiency causes arterial tortuosity with osteopenia and connects impaired elastogenesis with defective collagen fibrillogenesis. Am J Hum Genet 109:2230-2252 (2022) doi:10.1016/j.ajhg.2022.10.010
* Zanetti M et al. EMILIN-1 deficiency induces elastogenesis and vascular cell defects. Mol Cell Biol 24:638-50 (2004) doi:10.1128/MCB.24.2.638-650.2004
